Organism: Homo sapiens
EC: 6.2.1.1

Function
Important for maintaining normal body temperature during fasting and for energy homeostasis. Essential for energy expenditure under ketogenic conditions (By similarity). Converts acetate to acetyl-CoA so that it can be used for oxidation through the tricarboxylic cycle to produce ATP and CO(2).

Reactions catalysed
Adenosine triphosphate + Acetic acid + Coenzyme A => Adenosine monophosphate + Pyrophosphate + Acetyl-CoA
Propionyl-CoA + Adenosine monophosphate + Pyrophosphate <=> Propinol adenylate + Adenosine triphosphate + Pantetheine
Propinol adenylate <=> Propionic acid + Adenosine monophosphate
Propinol adenylate <=> Propionyl-CoA
Propinol adenylate <=> Propionic acid
27-Deoxy-5b-cyprinol => 3a,7a,12a-Trihydroxy-5b-cholestan-26-al

Enzyme or complex: Acetyl-coenzyme A synthetase 2-like, mitochondrial (ACSS1, UniProt Q9NUB1)